OCLN: innate immunity interactions
Curated in InnateDB. Organism: Homo sapiens.

- OCLN interacts with GATA1 (physical association; OCLN dna). chromatin immunoprecipitation assay, epithelial cell, neuroblastoma cell line, PMID 24318462
- OCLN interacts with GATA6 (physical association; OCLN dna). chromatin immunoprecipitation assay, epithelial cell, neuroblastoma cell line, PMID 24318462
- OCLN interacts with KLF4 (physical association; OCLN dna). chromatin immunoprecipitation assay, epithelial cell, neuroblastoma cell line, PMID 24318462
- OCLN interacts with SP3 (physical association; OCLN dna). chromatin immunoprecipitation assay, epithelial cell, neuroblastoma cell line, PMID 24318462
- TJP1 physically interacts with OCLN (physical interaction). coimmunoprecipitation, epithelial cell, colorectal adenocarcinoma cell line, PMID 17087658; pull down, PMID 9792688